Olfr1489 (MGI:MGI:3031323)
GO-CAM causal activity model. Organism: Mus musculus.

Annotated activities:
- Or5b124 acts causally upstream of or within sensory perception of smell [PMID 14611657]
- Or5b124 acts causally upstream of or within G protein-coupled receptor signaling pathway [PMID 14611657]
- Or5b124 has olfactory receptor activity [PMID 14611657]
Other statements:
- Or5b124 (located in membrane) [PMID 14611657]